Zic4 (MGI:MGI:107201)
Organism: Mus musculus
Type: Gene Ontology causal activity model

Annotated activities:
- Zic4 has DNA binding [PMID 15465018]
- Zic4 has RNA polymerase II transcription regulatory region sequence-specific DNA binding [PMID 18298960]
Other statements:
- Zic4 (located in nucleus) [PMID 15465018]